Type: protein
Organism: Homo sapiens

Targets:
- [this protein] up-regulates the activity of LEF1 by binding. PMID 20006729
- [this protein] up-regulates the activity of MEOX1 by binding. PMID 11423130
- [this protein] up-regulates the activity of MEOX2 by binding. PMID 11423130
- [this protein] increases the expression of FGFR4 by transcriptional regulation. PMID 25211658
- [this protein] increases the expression of MYF5 by transcriptional regulation (indirect). PMID 23384562
- [this protein] increases the expression of MYOD1 by transcriptional regulation (indirect). PMID 18854138
- [this protein] increases the expression of PITX2 by transcriptional regulation (indirect). PMID 21143873
- [this protein] increases the expression of TBX2 by transcriptional regulation. PMID 25211658

Regulator: PAX3
Identifier: P23760
Protein name: Paired box protein Pax-3